EC 2.7.12.1: dual-specificity kinase (BRENDA) (part 3 of 5)

Park, J.; Song, W.J.; Chung, K.C. Function and regulation of Dyrk1A: towards understanding Down syndrome (2009), Cell. Mol. Life Sci., 66, 3235-3240.
Organisms: Mus musculus
Natural substrates and products: ATP + amphiphysin I -> ADP + phosphorylated amphiphysin I; ATP + caspase-9 -> ADP + phosphorylated caspase-9; ATP + CREB -> ADP + phosphorylated CREB; ATP + cyclin L2 -> ADP + phosphorylated cyclin L2; ATP + dynamin I -> ADP + phosphorylated dynamin I; ATP + eIF2Bepsilon -> ADP + phosphorylated eIF2Bepsilon; ATP + Gli1 protein -> ADP + phosphorylated Gli1 protein; ATP + glycogen synthase -> ADP + phosphorylated glycogen synthase; ATP + NFAT -> ADP + phosphorylated NFAT; ATP + Notch protein -> ADP + phosphorylated Notch protein; ATP + splicing factor 2 -> ADP + phosphorylated splicing factor 2; ATP + splicing factor 3 -> ADP + phosphorylated splicing factor 3; ATP + STAT3 -> ADP + phosphorylated STAT3; ATP + synaptojanin I -> ADP + phosphorylated synaptojanin I; ATP + transcription factor FKHR -> ADP + phosphorylated transcription factor FKHR; Dyrk1A undergoes self-activation through autophosphorylation at Tyr 321
Cofactors: ATP
Function: malfunction (Dyrk1A participates in the pathogenic mechanisms underlying the mental and other physical symptoms of Down syndrome, alterations in Dyrk1A expression are frequently associated with Down syndrome phenotypes. Knock-out mice are embryonic lethal and heterozygous Dyrk1A mice exhibit decreased neonatal viability, developmental delay, and altered neocortical pyramidal cells)
Expression: down-regulated (Dyrk1A expression can be reressed by the AP4- geminin complex); up-regulated (Dyrk1A expression can be enhanced by treatment with beta-amyloid or overexpression of the transcription factor E2F1, Dyrk1A activity can be increased by binding of 14-3-3 protein)
Source tissue: brain; cerebellum; hippocampus; olfactory bulb
Names used: dual-specificity tyrosine-phosphorylation regulated kinase 1A; DYRK1A

Goeckler, N.; Jofre, G.; Papadopoulos, C.; Soppa, U.; Tejedor, F.J.; Becker, W. Harmine specifically inhibits protein kinase DYRK1A and interferes with neurite formation (2009), FEBS J., 276, 6324-6337.
Organisms: Homo sapiens
Natural substrates and products: ATP + SF3B1 protein-L-Thr434 -> ADP + [SF3B1 protein]-L-Thr434 phosphate; ATP + splicing factor 3B1 -> ADP + phosphorylated splicing factor 3B1 (splicing factor 3B1 is poshorylated at Thr434)
Cofactors: ATP
Inhibitors (-): harmine (potent and specific inhibitor of DYRK1A both in vitro and in cultured cells, harmine inhibits DYRK1A substrate phosphorylation more potently than it inhibits tyrosine autophosphorylation; potent and specific inhibitor of DYRK1A, inhibits DYRK1A substrate phosphorylation more potently than it inhibits tyrosine autophosphorylation)
IC50: 0.000033 mM for harmine (in 25 mM HEPES, pH 7.0, 5 mM MgCl2, 0.5 mmM dithiothreitol, at 30°C); 0.000033 mM for harmine (isoform DYRK1A); 0.000166 mM for harmine (isoform DYRK1B)
Source tissue: HEK-293 cell; HeLa cell; hippocampus
Cloning: expressed in Escherichia coli BL21(DE3) cells; the catalytic domain of DYRK1A is expressed in Escherichia coli BL21(DE3) cells
Purification: glutathione-Sepharose column chromatography
Names used: dual-specificity protein kinase; DYRK1A; DYRK1A (isoform); DYRK1B (isoform)

Mazmanian, G.; Kovshilovsky, M.; Yen, D.; Mohanty, A.; Mohanty, S.; Nee, A.; Nissen, R.M. The zebrafish dyrk1b gene is important for endoderm formation (2010), Genesis, 48, 20-30.
Organisms: Danio rerio
Function: malfunction (dyrk1b antisense morpholino knockdown animals reveal modestly expanded expression of the dorsal axial mesoderm marker gsc while the pan-mesodermal marker bik is largely unaffected, show moderately reduced endodermal markers cas and sox17, and reduced expression of the pharyngeal pouch marker edn1); physiological function (the zebrafish dyrk1b gene is important for endoderm formation, craniofacial patterning, and ndr2 expression)
Names used: dual-specificity tyrosine-regulated kinase; DYRK1B

Scales, T.M.; Lin, S.; Kraus, M.; Goold, R.G.; Gordon-Weeks, P.R. Nonprimed and DYRK1A-primed GSK3 beta-phosphorylation sites on MAP1B regulate microtubule dynamics in growing axons (2009), J. Cell Sci., 122, 2424-2435.
Organisms: Rattus norvegicus
Natural substrates and products: ATP + microtubule associated protein 1B -> ADP + phosphorylated microtubule associated protein 1B (DYRK1A phosphorylates the S1392 site on microtubule associated protein 1B)
Cofactors: ATP
Function: malfunction (knockdown of DYRK1A in cortical neurons disrupts neuritogenesis and alters microtubule stability); physiological function (DYRK1A primes S1388, a glycogen synthase kinase 3beta phosphorylation sites on microtubule associated protein 1B)
Source tissue: cerebral cortical neuron
Names used: dual-specificity tyrosine-phosphorylation-regulated kinase; DYRK1A

Yamashita, S.; Chujo, M.; Tokuishi, K.; Anami, K.; Miyawaki, M.; Yamamoto, S.; Kawahara, K. Expression of dual-specificity tyrosine-(Y)-phosphorylation-regulated kinase 2 (DYRK2) can be a favorable prognostic marker in pulmonary adenocarcinoma (2009), J. Thorac. Cardiovasc. Surg., 138, 1303-1308.
Organisms: Homo sapiens
Source tissue: bronchioalveolar adenocarcinoma cell
Application: medicine (expression of DYRK2 can be a favorable prognostic marker in pulmonary adenocarcinoma)
Names used: dual-specificity tyrosine-phosphorylation-regulated kinase 2; DYRK2

Kimbro, K.S.; Duschene, K.; Willard, M.; Moore, J.; Freeman, S. A novel gene STYK1/NOK is upregulated in estrogen receptor-alpha negative estrogen receptor-beta positive breast cancer cells following estrogen treatment (2008), Mol. Biol. Rep., 35, 23-27.
Organisms: Homo sapiens
Source tissue: BT-549 cell; MCF-7 cell; MDA-MB-231 cell; MDA-MB-435S cells show no detectable levels of STYK1/NOK
Names used: receptor serine/threonine/tyrosine kinase 1; STYK1/NOK

Arque, G.; de Lagran, M.M.; Arbones, M.L.; Dierssen, M. Age-associated motor and visuo-spatial learning phenotype in Dyrk1A heterozygous mutant mice (2009), Neurobiol. Dis., 36, 312-319.
Organisms: Mus musculus
Function: malfunction (heterozygous mice for Dyrk1A show marked alterations in traction ability, prehensile reflex and balance, but only present a slight impairment of visuo-spatial memory even though they show a robust decrease of CA1, CA2, CA3 and dentate gyrus cells)
Names used: dual-specificity tyrosine-regulated kinase 1A; DYRK1A

Sitz, J.H.; Baumgaertel, K.; Haemmerle, B.; Papadopoulos, C.; Hekerman, P.; Tejedor, F.J.; Becker, W.; Lutz, B. The Down syndrome candidate dual-specificity tyrosine phosphorylation-regulated kinase 1A phosphorylates the neurodegeneration-related septin 4 (2008), Neuroscience, 157, 596-605.
Organisms: Mus musculus
Protein: Dyrk1a (Q61214)
Natural substrates and products: ATP + neurodegeneration-related septin 4 -> ADP + phosphorylated neurodegeneration-related septin 4 (SEPT4, also known as Pnutl2/CDCrel-2)
Cofactors: ATP
Inhibitors (-): harmine (specific inhibitor of DYRK1A)
Source tissue: brain; neocortex; neuron
Cloning: EGFP-tagged DYRK1A is expressed in HEK-293 cell
Names used: dual-specificity tyrosine phosphorylation-regulated kinase 1A; DYRK1A

Alexeeva, M.; Aberg, E.; Engh, R.A.; Rothweiler, U. The structure of a dual-specificity tyrosine phosphorylation-regulated kinase 1A-PKC412 complex reveals disulfide-bridge formation with the anomalous catalytic loop HRD(HCD) cysteine (2015), Acta Crystallogr. Sect. D, 71, 1207-1215.
Organisms: Homo sapiens
Protein: DYRK1A (Q13627), DYRK1B (Q9Y463)
Natural substrates and products: ATP + a protein -> ADP + a phosphoprotein
Substrates and products: ATP + RRRFRPASPLRGPPK -> ADP + RRRFRPApSPLRGPPK (i.e. DYRKtide)
Cofactors: ATP
Metals and ions: Mg2+ (required)
Inhibitors (-): harmine; midostaurin (i.e. PKC412, a derivative of the broad-spectrum kinase inhibitor staurosporine, an alkaloid isolated from Streptomyces staurosoreus; i.e. PKC412, a derivative of the broad-spectrum kinase inhibitor staurosporine, an alkaloid isolated from Streptomyces staurosoreus. Enzyme binding structure analysis, overview)
Ki: 0.0000254 mM for midostaurin (pH 6.8, 22°C); 0.0000284 mM for midostaurin (pH 6.8, 22°C)
IC50: 0.000059 mM for midostaurin (pH 6.8, 22°C); 0.000066 mM for midostaurin (pH 6.8, 22°C)
KM: Michaelis-Menten kinetics; 0.0807 mM for ATP (pH 6.8, 22°C); 0.1185 mM for ATP (pH 6.8, 22°C)
Function: malfunction (the dyrk1a gene is located in the Down syndrome critical region (DSCR) on chromosome 21 and full or partial trisomy of DSCR in Down syndrome (DS) leads to overexpression of DYRK1A); physiological function (dual-specificity tyrosine phosphorylation-regulated kinase 1A (DYRK1A) is a protein kinase associated with neuronal development and brain physiology. Activity of DYRK1A to prime the tau protein for further phosphorylation by GSK-3beta. This leads to the hyperphosphorylation of tau, followed by selfaggregation into neurofibrillary tangles, which are the primary biomarker of Alzheimer's disease)
pH optimum: 6.8 (assay at)
Temperature optimum: 22 °C (assay at room temperature)
Thermal stability: inhibitors PKC412 and harmine elevate the melting point in buffer of the enzyme from 51°C to 53°C and 57°C, respectively
Crystal structure: purified enzyme DYRK1A bound to inhibitor midostaurin, sitting drop vapour diffusion method, mixing of 200 nl of 7-10 mg/ml protein in 50 mM MOPS, pH 6.8, 50 mM KCl, 2 mM 2-mercaptoethanol, with 200 nl of precipitant solution containing 10-16% PEG 3350, 0.1 M potassium thiocyanate, 0.1 M KCl (or 0.1 M NaCl or 0.1 M LiCl), for co-crystallization with the inhibitor midostaurin, protein is mixed in a 1:1 ratio with the inhibitor in crystallization solution, containing 100 mM potassium thiocyanate, 50-100 mM LiCl (or NaCl or KCl), and 10-16% PEG 3350, to give a final drop size of 0.004 ml, by hanging drop vapour diffusion method, 5-7 days at room temperature, X-ray diffraction structure determination and analysis at 2.6 A resolution; purified enzyme DYRK1B bound to inhibitor midostaurin, X-ray diffraction structure determination and analysis
Cloning: recombinant expression of His6-tagged Dyrk1b kinase domain, residues 78-451; the dyrk1a gene is located in the Down syndrome critical region (DSCR) on chromosome 21 and full or partial trisomy of DSCR in Down syndrome (DS) leads to overexpression of DYRK1A, recombinant expression of His6-tagged Dyrk1a kinase domain, residues 126-490
Application: diagnostics (DYRK1A is a risk factor for Alzheimer's disease, enabling detection of the disease prior to the development of behavioural symptoms by analyzing human plasma)
Names used: dual-specificity tyrosine phosphorylation-regulated kinase 1A; dual-specificity tyrosine phosphorylation-regulated kinase 1B; DYRK1A; DYRK1B

Coombs, T.; Tanega, C.; Shen, M.; Wang, J.; Auld, D.; Gerritz, S.; Schoenen, F.; Thomas, C.; Aube, J. Small-molecule pyrimidine inhibitors of the cdc2-like (Clk) and dual specificity tyrosine phosphorylation-regulated (Dyrk) kinases: Development of chemical probe ML315 (2013), Bioorg. Med. Chem. Lett., 23, 3654-3661.
Organisms: Homo sapiens
Protein: DYRK1A (Q13627), DYRK1B (Q9Y463)
Inhibitors (-): (1Z)-1-(3-ethyl-5-methoxy-1,3-benzothiazol-2(3H)-ylidene)propan-2-one; 2-(1,3-benzodioxol-5-yl)-N-(3,4-dichlorobenzyl)pyrimidin-4-amine; 2-(1,3-benzodioxol-5-yl)-N-(4-chlorobenzyl)pyrimidin-4-amine; 2-(1,3-benzodioxol-5-yl)-N-(pyridin-3-ylmethyl)pyrimidin-4-amine; 2-(1H-indazol-5-yl)-N-(pyridin-3-ylmethyl)pyrimidin-4-amine; 2-(1H-indazol-6-yl)-N-(pyridin-3-ylmethyl)pyrimidin-4-amine; 3-[4-(2-phenylethyl)quinazolin-6-yl]benzonitrile; 3-[4-[2-(4-methoxyphenyl)ethyl]quinazolin-6-yl]benzonitrile; 3-[4-[2-(4-methylphenyl)ethyl]quinazolin-6-yl]benzonitrile; 4-(1,3-benzodioxol-5-yl)-N-(3,4-dibromobenzyl)pyrimidin-2-amine; 4-(1,3-benzodioxol-5-yl)-N-(3,4-dichlorobenzyl)pyrimidin-2-amine; 4-(1,3-benzodioxol-5-yl)-N-(3,5-dibromobenzyl)pyrimidin-2-amine; 4-(1,3-benzodioxol-5-yl)-N-(3,5-dichlorobenzyl)pyrimidin-2-amine; 4-(1,3-benzodioxol-5-yl)-N-(4-chlorobenzyl)pyrimidin-2-amine; 4-(1,3-benzodioxol-5-yl)-N-(4-chlorophenyl)pyrimidin-2-amine; 4-(1,3-benzodioxol-5-yl)-N-(pyridin-3-ylmethyl)pyrimidin-2-amine; 4-(1,3-benzodioxol-5-yl)-N-[2-bromo-4-(trifluoromethyl)phenyl]pyrimidin-2-amine; 4-(1,3-benzodioxol-5-yl)-N-[4-(trifluoromethyl)phenyl]pyrimidin-2-amine; 4-(1H-indazol-5-yl)-N-(pyridin-3-ylmethyl)pyrimidin-2-amine; 4-(1H-indazol-6-yl)-N-(pyridin-3-ylmethyl)pyrimidin-2-amine; 6-(1,3-benzodioxol-5-yl)-N-(3,4-dichlorobenzyl)pyrimidin-4-amine; 6-(1,3-benzodioxol-5-yl)-N-(3,5-dichlorobenzyl)pyrimidin-4-amine; 6-(1,3-benzodioxol-5-yl)-N-(3,5-dichlorobenzyl)quinazolin-4-amine; 6-(1,3-benzodioxol-5-yl)-N-(4-chlorobenzyl)pyrimidin-4-amine; 6-(1,3-benzodioxol-5-yl)-N-(4-methoxybenzyl)quinazolin-4-amine; 6-(1,3-benzodioxol-5-yl)-N-(pyridin-3-ylmethyl)pyrimidin-4-amine; 6-(1,3-benzodioxol-5-yl)-N-benzylquinazolin-4-amine; 6-(3-methoxyphenyl)-N-(4-methylbenzyl)quinazolin-4-amine; 6-(3-methoxyphenyl)quinazoline; harmine (a plant-derived beta-carboline alkaloid, ATP-competitive; a plant-derived beta-carboline alkaloid, ATP-competitive); leucettamine B (marine alkaloid, strong inhibitor); leucettine L-41; ML315; analysis of highly selective substituted pyrimidine inhibitors of the Dyrk kinase Dyrk1A, structure-activity relationships, overview. No inhibition by 6-(1,3-benzodioxol-5-yl)-N-(3,4-dichlorobenzyl)quinazolin-4-amine6-(1,3-benzodioxol-5-yl)-N-(3,4-dichlorobenzyl)quinazolin-4-amine, 6-(1,3-benzodioxol-5-yl)-N-(4-methylbenzyl)quinazolin-4-amine, 6-(1,3-benzodioxol-5-yl)-N-(4-chlorobenzyl)quinazolin-4-amine, 6-(1,3-benzodioxol-5-yl)quinazoline, 3-(quinazolin-6-yl)benzonitrile, N-(3,4-dichlorobenzyl)-6-(3-methoxyphenyl)quinazolin-4-amine, N-benzyl-6-(3,5-dimethyl-1,2-oxazol-4-yl)quinazolin-4-amine, N-(3,4-dichlorobenzyl)-6-(3,5-dimethyl-1,2-oxazol-4-yl)quinazolin-4-amine, 6-(3,5-dimethyl-1,2-oxazol-4-yl)-N-(4-methylbenzyl)quinazolin-4-amine, N-(4-chlorobenzyl)-6-(3,5-dimethyl-1,2-oxazol-4-yl)quinazolin-4-amine, 6-(3,5-dimethyl-1,2-oxazol-4-yl)-N-(4-methoxybenzyl)quinazolin-4-amine, 6-(3,5-dimethyl-1,2-oxazol-4-yl)quinazoline, N-benzyl-6-[4-(dimethylamino)phenyl]quinazolin-4-amine, N-(3,4-dichlorobenzyl)-6-[4-(dimethylamino)phenyl]quinazolin-4-amine, 6-[4-(dimethylamino)phenyl]-N-(4-methylbenzyl)quinazolin-4-amine, N-(4-chlorobenzyl)-6-[4-(dimethylamino)phenyl]quinazolin-4-amine, 6-[4-(dimethylamino)phenyl]-N-(4-methoxybenzyl)quinazolin-4-amine, N,N-dimethyl-4-(quinazolin-6-yl)aniline, N-(4-methylbenzyl)-6-(pyridin-3-yl)quinazolin-4-amine, and N-benzyl-6-(4-methoxyphenyl)quinazolin-4-amine, N-(3,4-dichlorobenzyl)-6-(4-methoxyphenyl)quinazolin-4-amine, 6-(4-methoxyphenyl)-N-(4-methylbenzyl)quinazolin-4-amine, N-(4-chlorobenzyl)-6-(4-methoxyphenyl)quinazolin-4-amine, N-(4-methoxybenzyl)-6-(4-methoxyphenyl)quinazolin-4-amine, and 6-(4-methoxyphenyl)quinazoline; analysis of highly selective substituted pyrimidine inhibitors of the Dyrk kinase Dyrk1B, structure-activity relationships, overview. No inhibition by N-(3,4-dichlorobenzyl)-4-(3,4-dimethoxyphenyl)pyrimidin-2-amine; N,4-bis(1,3-benzodioxol-5-yl)pyrimidin-2-amine; N-(3,4-dichlorobenzyl)-2-(1H-indazol-5-yl)pyrimidin-4-amine
Inhibitors (-): N-(3,4-dichlorobenzyl)-4-(1H-indazol-5-yl)pyrimidin-2-amine; N-(3,4-dichlorobenzyl)-4-(1H-indazol-6-yl)pyrimidin-2-amine; N-(3,4-dichlorobenzyl)-4-(2,3-dihydro-1,4-benzodioxin-6-yl)pyrimidin-2-amine; N-(3,4-dichlorobenzyl)-4-(3,4-dimethoxyphenyl)pyrimidin-2-amine; N-(3,4-dichlorobenzyl)-4-(3-methoxyphenyl)pyrimidin-2-amine; N-(3,4-dichlorobenzyl)-4-(4-methoxyphenyl)pyrimidin-2-amine; N-(3,4-dichlorobenzyl)-6-(pyridin-3-yl)quinazolin-4-amine; N-(4-chlorobenzyl)-4-(3-methoxyphenyl)pyrimidin-2-amine; N-(4-chlorobenzyl)-4-(4-methoxyphenyl)pyrimidin-2-amine; N-(4-chlorobenzyl)-6-(3-methoxyphenyl)quinazolin-4-amine; N-(4-chlorobenzyl)-6-(pyridin-3-yl)quinazolin-4-amine; N-(4-methoxybenzyl)-6-(3-methoxyphenyl)quinazolin-4-amine; N-(4-methoxybenzyl)-6-(pyridin-3-yl)quinazolin-4-amine; TG003
IC50: 0.000012 mM for TG003 (pH and temperature not specified in the publication); 0.000033-0.00008 mM for harmine (pH and temperature not specified in the publication); 0.00004 mM for leucettine L-41 (pH and temperature not specified in the publication); 0.00013 mM for TG003 (pH and temperature not specified in the publication); 0.000166 mM for harmine (pH and temperature not specified in the publication); 0.004 mM for 4-(1,3-benzodioxol-5-yl)-N-(3,5-dichlorobenzyl)pyrimidin-2-amine (pH and temperature not specified in the publication); 0.007 mM for 4-(1,3-benzodioxol-5-yl)-N-(3,5-dichlorobenzyl)pyrimidin-2-amine (pH and temperature not specified in the publication); 0.009 mM for 4-(1,3-benzodioxol-5-yl)-N-(3,5-dibromobenzyl)pyrimidin-2-amine (pH and temperature not specified in the publication); 0.01 mM for 4-(1,3-benzodioxol-5-yl)-N-[4-(trifluoromethyl)phenyl]pyrimidin-2-amine (pH and temperature not specified in the publication); 0.012 mM for 4-(1,3-benzodioxol-5-yl)-N-(pyridin-3-ylmethyl)pyrimidin-2-amine (pH and temperature not specified in the publication); 0.0129 mM for N-(3,4-dichlorobenzyl)-4-(1H-indazol-5-yl)pyrimidin-2-amine (pH and temperature not specified in the publication); 0.013 mM for N-(3,4-dichlorobenzyl)-4-(2,3-dihydro-1,4-benzodioxin-6-yl)pyrimidin-2-amine (pH and temperature not specified in the publication); 0.014 mM for 4-(1,3-benzodioxol-5-yl)-N-(3,4-dichlorobenzyl)pyrimidin-2-amine (pH and temperature not specified in the publication); 0.016 mM for 4-(1,3-benzodioxol-5-yl)-N-(pyridin-3-ylmethyl)pyrimidin-2-amine (pH and temperature not specified in the publication); 0.0164 mM for 3-[4-[2-(4-methoxyphenyl)ethyl]quinazolin-6-yl]benzonitrile (pH and temperature not specified in the publication); 0.0169 mM for N-(3,4-dichlorobenzyl)-4-(1H-indazol-6-yl)pyrimidin-2-amine (pH and temperature not specified in the publication); 0.018 mM for 4-(1,3-benzodioxol-5-yl)-N-(3,4-dibromobenzyl)pyrimidin-2-amine (pH and temperature not specified in the publication); 0.018 mM for 4-(1,3-benzodioxol-5-yl)-N-(3,5-dibromobenzyl)pyrimidin-2-amine (pH and temperature not specified in the publication); 0.018 mM for 4-(1,3-benzodioxol-5-yl)-N-[4-(trifluoromethyl)phenyl]pyrimidin-2-amine (pH and temperature not specified in the publication); 0.0207 mM for N-(4-chlorobenzyl)-6-(3-methoxyphenyl)quinazolin-4-amine (pH and temperature not specified in the publication); 0.025 mM for N,4-bis(1,3-benzodioxol-5-yl)pyrimidin-2-amine (pH and temperature not specified in the publication); 0.026 mM for 6-(1,3-benzodioxol-5-yl)-N-benzylquinazolin-4-amine (pH and temperature not specified in the publication); 0.026 mM for 6-(3-methoxyphenyl)quinazoline (pH and temperature not specified in the publication); 0.026 mM for N-(4-methoxybenzyl)-6-(3-methoxyphenyl)quinazolin-4-amine (pH and temperature not specified in the publication); 0.0292 mM for N-(4-chlorobenzyl)-6-(pyridin-3-yl)quinazolin-4-amine (pH and temperature not specified in the publication); 0.0328 mM for N-(4-methoxybenzyl)-6-(pyridin-3-yl)quinazolin-4-amine (pH and temperature not specified in the publication); 0.038 mM for 4-(1,3-benzodioxol-5-yl)-N-(3,4-dichlorobenzyl)pyrimidin-2-amine (pH and temperature not specified in the publication); 0.0412 mM for 3-[4-[2-(4-methylphenyl)ethyl]quinazolin-6-yl]benzonitrile (pH and temperature not specified in the publication); 0.0412 mM for N-(3,4-dichlorobenzyl)-6-(pyridin-3-yl)quinazolin-4-amine (pH and temperature not specified in the publication); 0.042 mM for N,4-bis(1,3-benzodioxol-5-yl)pyrimidin-2-amine (pH and temperature not specified in the publication); 0.0463 mM for 6-(1,3-benzodioxol-5-yl)-N-(4-methoxybenzyl)quinazolin-4-amine (pH and temperature not specified in the publication); 0.055 mM for N-(3,4-dichlorobenzyl)-4-(2,3-dihydro-1,4-benzodioxin-6-yl)pyrimidin-2-amine (pH and temperature not specified in the publication); 0.061 mM for 4-(1H-indazol-5-yl)-N-(pyridin-3-ylmethyl)pyrimidin-2-amine (pH and temperature not specified in the publication)
IC50: 0.0654 mM for 6-(3-methoxyphenyl)-N-(4-methylbenzyl)quinazolin-4-amine (pH and temperature not specified in the publication); 0.093 mM for 4-(1H-indazol-5-yl)-N-(pyridin-3-ylmethyl)pyrimidin-2-amine (pH and temperature not specified in the publication); 0.107 mM for 4-(1,3-benzodioxol-5-yl)-N-[2-bromo-4-(trifluoromethyl)phenyl]pyrimidin-2-amine (pH and temperature not specified in the publication); 0.112 mM for 4-(1,3-benzodioxol-5-yl)-N-(3,4-dibromobenzyl)pyrimidin-2-amine (pH and temperature not specified in the publication); 0.125 mM for N-(3,4-dichlorobenzyl)-4-(1H-indazol-5-yl)pyrimidin-2-amine (pH and temperature not specified in the publication); 0.137 mM for 4-(1,3-benzodioxol-5-yl)-N-[2-bromo-4-(trifluoromethyl)phenyl]pyrimidin-2-amine (pH and temperature not specified in the publication); 0.179 mM for 2-(1H-indazol-5-yl)-N-(pyridin-3-ylmethyl)pyrimidin-4-amine (pH and temperature not specified in the publication); 0.203 mM for N-(3,4-dichlorobenzyl)-4-(4-methoxyphenyl)pyrimidin-2-amine (pH and temperature not specified in the publication); 0.273 mM for 4-(1,3-benzodioxol-5-yl)-N-(4-chlorophenyl)pyrimidin-2-amine (pH and temperature not specified in the publication); 0.282 mM for 6-(1,3-benzodioxol-5-yl)-N-(3,5-dichlorobenzyl)quinazolin-4-amine (pH and temperature not specified in the publication); 0.349 mM for 2-(1H-indazol-5-yl)-N-(pyridin-3-ylmethyl)pyrimidin-4-amine (pH and temperature not specified in the publication); 0.411 mM for N-(3,4-dichlorobenzyl)-4-(4-methoxyphenyl)pyrimidin-2-amine (pH and temperature not specified in the publication); 0.514 mM for N-(3,4-dichlorobenzyl)-2-(1H-indazol-5-yl)pyrimidin-4-amine (pH and temperature not specified in the publication); 0.558 mM for N-(4-chlorobenzyl)-4-(4-methoxyphenyl)pyrimidin-2-amine (pH and temperature not specified in the publication); 0.599 mM for N-(3,4-dichlorobenzyl)-4-(1H-indazol-6-yl)pyrimidin-2-amine (pH and temperature not specified in the publication); 0.829 mM for 2-(1H-indazol-6-yl)-N-(pyridin-3-ylmethyl)pyrimidin-4-amine (pH and temperature not specified in the publication); 0.871 mM for N-(4-chlorobenzyl)-4-(4-methoxyphenyl)pyrimidin-2-amine (pH and temperature not specified in the publication); 0.884 mM for 4-(1,3-benzodioxol-5-yl)-N-(4-chlorophenyl)pyrimidin-2-amine (pH and temperature not specified in the publication); 1.156 mM for 6-(1,3-benzodioxol-5-yl)-N-(3,5-dichlorobenzyl)quinazolin-4-amine (pH and temperature not specified in the publication); 1.434 mM for 2-(1H-indazol-6-yl)-N-(pyridin-3-ylmethyl)pyrimidin-4-amine (pH and temperature not specified in the publication); 2.352 mM for N-(3,4-dichlorobenzyl)-2-(1H-indazol-5-yl)pyrimidin-4-amine (pH and temperature not specified in the publication); 3.454 mM for 2-(1,3-benzodioxol-5-yl)-N-(3,4-dichlorobenzyl)pyrimidin-4-amine (pH and temperature not specified in the publication); 4.579 mM for 2-(1,3-benzodioxol-5-yl)-N-(4-chlorobenzyl)pyrimidin-4-amine (pH and temperature not specified in the publication); 4.654 mM for N-(3,4-dichlorobenzyl)-4-(3-methoxyphenyl)pyrimidin-2-amine (pH and temperature not specified in the publication); 6.361 mM for N-(4-chlorobenzyl)-4-(3-methoxyphenyl)pyrimidin-2-amine (pH and temperature not specified in the publication); 6.782 mM for N-(4-chlorobenzyl)-4-(3-methoxyphenyl)pyrimidin-2-amine (pH and temperature not specified in the publication); 8.862 mM for 2-(1,3-benzodioxol-5-yl)-N-(4-chlorobenzyl)pyrimidin-4-amine (pH and temperature not specified in the publication); 10 mM for 2-(1,3-benzodioxol-5-yl)-N-(3,4-dichlorobenzyl)pyrimidin-4-amine (above, pH and temperature not specified in the publication); 10 mM for 2-(1,3-benzodioxol-5-yl)-N-(pyridin-3-ylmethyl)pyrimidin-4-amine (above, pH and temperature not specified in the publication); 10 mM for N-(3,4-dichlorobenzyl)-4-(3-methoxyphenyl)pyrimidin-2-amine (above, pH and temperature not specified in the publication); 10 mM for N-(3,4-dichlorobenzyl)-4-(3,4-dimethoxyphenyl)pyrimidin-2-amine (above, pH and temperature not specified in the publication)
Names used: dual specificity tyrosine phosphorylation-regulated kinase; Dyrk kinase; DYRK1A; DYRK1B

Kaistha, B.P.; Honstein, T.; Mueller, V.; Bielak, S.; Sauer, M.; Kreider, R.; Fassan, M.; Scarpa, A.; Schmees, C.; Volkmer, H.; Gress, T.M.; Buchholz, M. Key role of dual specificity kinase TTK in proliferation and survival of pancreatic cancer cells (2014), Br. J. Cancer, 111, 1780-1787.
Organisms: Homo sapiens
Protein: TTK (P33981)
Function: malfunction (upon TTK knockdown in pancreatic ductal adenocarcinoma cells, cell proliferation is significantly attenuated, whereas apoptosis and necrosis rates are significantly increased. Anchorage-independent growth, a hallmark of malignant transformation and metastatic potential, is strongly impaired in the absence of TTK gene function. Immortalised normal pancreatic hTERT-HPNE cells are not affected by loss of TTK function. Phenotype, overview. The effects in cancer cells are associated with increased formation of micronuclei, suggesting that loss of TTK function in pancreatic cancer cells results in chromosomal instability and mitotic catastrophe); physiological function (enzyme TTK function is critical for growth and proliferation of pancreatic cancer cells)
Expression: up-regulated (TTK kinase is upregulated in pancreatic cancer)
Source tissue: hTERT-HPNE cell; Panc1 cell; pancreas; pancreatic ductal adenocarcinoma cell (strong overexpression of dual specificity kinase TTK); PaTu-8988T cell; S2-028 cell
Variants: enzyme TTK knockout by siRNA transfection of cell lines PaTu-8988T, Panc1 and S2-028
Cloning: gene TTK, quantitative real time reverse transcription PCR enzyme expression analysis
Names used: dual specificity kinase; Mps1; TTK

Wippich, F.; Bodenmiller, B.; Trajkovska, M.G.; Wanka, S.; Aebersold, R.; Pelkmans, L. Dual specificity kinase DYRK3 couples stress granule condensation/dissolution to mTORC1 signaling (2013), Cell, 152, 791-805.
Organisms: Homo sapiens
Protein: DYRK3 (O43781)
Natural substrates and products: ATP + PRAS40 -> ADP + phospho-PRAS40 (phosphorylation at Thr246); ATP + S6K1 -> ADP + phospho-S6K1 (phosphorylation at Thr389)
Cofactors: ATP
Metals and ions: Mg2+ (required)
Inhibitors (-): (5Z)-2-(2,6-dichloroanilino)-5-(quinoxalin-6-ylmethylidene)-1,3-thiazol-4-one (i.e. GSK-626616, the DYRK kinase inhibitor GSK-626616 affects, among others, the phosphorylation of mRNA-associated proteins and proteins downstream of mTORC1 signaling); 2-methyl-5-[(4-methylphenyl)amino]benzothiazole-4,7-dione (i.e. CDK4 inhibitor III); 3-(N-benzyl-N-isopropyl)amino-1-(naphthalen-2-yl)propan-1-one hydrochloride (i.e. Jak3 inhibitor IV); 4-(2-phenyl)-9-hydroxypyrrolo[3,4-c]carbazole-1,3-(2H,6H)-dione (i.e. Wee1/Chk1 inhibitor); 4-(6-cyclohexylmethoxy-9H-purin-2-ylamino)-N,N-diethylbenzamide (i.e. CDK2 inhibitor IV); 5-chloro-3-(3,5-dichloro-4-hydroxybenzylidene)-1,3-dihydro-indol-2-one (i.e. HMS3229I17, a CDK2 inhibitor IV); 7-methoxy-1-methyl-9H-pyrido[3,4-b]indole (i.e. harmine); DMSO; RAD-001 (a rapamycin derivative); sorbitol
Function: malfunction (kinase-inactive DYRK3 inhibits mTORC1 by preventing dissociation from stress granules); physiological function (during cellular stress the dual specificity kinase DYRK3 regulates the stability of P-granule-like structures and mTORC1 signaling. DYRK3 displays a cyclic partitioning mechanism between stress granules and the cytosol via a low-complexity domain in its N-terminus and its kinase activity. When DYRK3 is inactive, it prevents stress granule dissolution and the release of sequestered mTORC1. When DYRK3 is active, it allows stress granule dissolution, releasing mTORC1 for signaling and promoting its activity by directly phosphorylating the mTORC1 inhibitor PRAS40. This mechanism links cytoplasmic compartmentalization via liquid phase transitions with cellular signaling. DYRK3 has the potential to condense granules in the cytosol of human cells to which the mRNA-binding protein GW182 can be recruited, and DYRK3 localizes to stress granules during oxidative and osmotic stress. Activity-dependent dynamic cycling of DYRK3 on stress granules and mechanism of mTORC1 reactivation by DYRK3, overview)
Localisation: cytosol; DYRK3 regulates its own partitioning between stress granules and the cytosol in a cyclic manner through Its kinase activity; stress granule
Source tissue: HeLa cell
Variants: K218M (site-directed mutagenesis, a kinase-deficient mutant)
pH optimum: 7.2 (assay at)
Cloning: gene DYRK3, recombinant expression of GST-tagged wild-type and mutant enzymes
Names used: dual specificity kinase; dual specificity tyrosine-phosphorylation-regulated kinase 3; DYRK3

Kim, D.; Ntui, V.O.; Zhang, N.; Xiong, L. Arabidopsis Yak1 protein (AtYak1) is a dual specificity protein kinase (2015), FEBS Lett., 589, 3321-3327.
Organisms: Arabidopsis thaliana, Arabidopsis thaliana Col-0
Protein: YAK1 (Q8RWH3) [Arabidopsis thaliana, Arabidopsis thaliana Col-0]
Natural substrates and products: ATP + annexin 1; comment, then products: phosphorylation at tyrosine and serine/threonine residues ADP + phospho-annexin 1 [Arabidopsis thaliana, Arabidopsis thaliana Col-0]; ATP + annexin 2; comment, then products: phosphorylation at tyrosine and serine/threonine residues ADP + phospho-annexin 2 [Arabidopsis thaliana, Arabidopsis thaliana Col-0]; ATP + annexin 4; comment, then products: phosphorylation at tyrosine residues ADP + phospho-annexin 4 [Arabidopsis thaliana, Arabidopsis thaliana Col-0]; ATP + RNA binding family protein; comment, then products: phosphorylation at serine/threonine residues ADP + phospho-RNA binding family protein [Arabidopsis thaliana, Arabidopsis thaliana Col-0]
Substrates and products: ATP + annexin 1 phosphorylation at tyrosine and serine/threonine residues; products: ADP + phospho-annexin 1 [Arabidopsis thaliana, Arabidopsis thaliana Col-0]; ATP + annexin 2 phosphorylation at tyrosine and serine/threonine residues; products: ADP + phospho-annexin 2 [Arabidopsis thaliana, Arabidopsis thaliana Col-0]; ATP + annexin 4 phosphorylation at tyrosine residues; products: ADP + phospho-annexin 4 [Arabidopsis thaliana, Arabidopsis thaliana Col-0]; ATP + RNA binding family protein phosphorylation at serine/threonine residues; products: ADP + phospho-RNA binding family protein [Arabidopsis thaliana, Arabidopsis thaliana Col-0]; substrate specificity, overview. No activity with Rubisco activase and chlorophyll A/B binding protein 3; products: (not stated) [Arabidopsis thaliana, Arabidopsis thaliana Col-0]
Cofactors: ATP [Arabidopsis thaliana]
Metals and ions: Mg2+ required [Arabidopsis thaliana]
Function: evolution enzme Yak1 is a member of dual-specificity Tyr phosphorylation-regulated kinases (DYRKs) that are evolutionarily conserved [Arabidopsis thaliana]; physiological function AtYak1 is a dual specificity protein kinase in Arabidopsis that may regulate the phosphorylation status of the annexin family proteins [Arabidopsis thaliana]
Variants: atyak1-1 (SAIL_31_C10) and atyak1-2 (SALK_0746) T-DNA insertion mutants [Arabidopsis thaliana]
Temperature optimum: 30 assay at [Arabidopsis thaliana]
Names used: AtYak1 [Arabidopsis thaliana]; AtYak1 kinase [Arabidopsis thaliana]; dual specificity protein kinase [Arabidopsis thaliana]; dual-specificity Tyr phosphorylation-regulated kinase [Arabidopsis thaliana]; Yak1 protein [Arabidopsis thaliana]
pH Optimum: 7.5 assay at [Arabidopsis thaliana]

Leal, F.D.; da Silva Lima, C.H.; de Alencastro, R.B.; Castro, H.C.; Rodrigues, C.R.; Albuquerque, M.G. Hologram QSAR models of a series of 6-arylquinazolin-4-amine inhibitors of a new Alzheimers disease target: dual specificity tyrosine-phosphorylation-regulated kinase-1A enzyme (2015), Int. J. Mol. Sci., 16, 5235-5253.
Organisms: Homo sapiens
Protein: DYRK1A (Q13627)
Inhibitors (-): (5-[4-[ethyl(thiophen-2-ylmethyl)amino]quinazolin-6-yl]furan-2-yl)methanol; 6-(1,3-benzodioxol-5-yl)-N-(1,3-thiazol-2-ylmethyl)quinazolin-4-amine; 6-(1,3-benzodioxol-5-yl)-N-(1H-imidazol-2-ylmethyl)-N-methylquinazolin-4-amine; 6-(1,3-benzodioxol-5-yl)-N-(1H-imidazol-2-ylmethyl)quinazolin-4-amine; 6-(1,3-benzodioxol-5-yl)-N-(2,2-dimethylpropyl)quinazolin-4-amine; 6-(1,3-benzodioxol-5-yl)-N-(cyclopentylmethyl)quinazolin-4-amine; 6-(1,3-benzodioxol-5-yl)-N-(furan-2-ylmethyl)-N-methylquinazolin-4-amine; 6-(1,3-benzodioxol-5-yl)-N-(furan-2-ylmethyl)quinazolin-4-amine; 6-(1,3-benzodioxol-5-yl)-N-(furan-3-ylmethyl)quinazolin-4-amine; 6-(1,3-benzodioxol-5-yl)-N-(tetrahydro-2H-pyran-2-ylmethyl)quinazolin-4-amine; 6-(1,3-benzodioxol-5-yl)-N-(tetrahydrofuran-2-ylmethyl)quinazolin-4-amine; 6-(1,3-benzodioxol-5-yl)-N-(tetrahydrofuran-3-ylmethyl)quinazolin-4-amine; 6-(1,3-benzodioxol-5-yl)-N-(thiophen-2-ylmethyl)quinazolin-4-amine; 6-(1,3-benzodioxol-5-yl)-N-ethyl-N-(thiophen-2-ylmethyl)quinazolin-4-amine; 6-(1,3-benzodioxol-5-yl)-N-methyl-N-(1,3-thiazol-2-ylmethyl)quinazolin-4-amine; 6-(1,3-benzodioxol-5-yl)-N-methyl-N-(thiophen-2-ylmethyl)quinazolin-4-amine; 6-(1,3-benzodioxol-5-yl)-N-methyl-N-[(3-methylthiophen-2-yl)methyl]quinazolin-4-amine; 6-(1,3-benzodioxol-5-yl)-N-methyl-N-[(4-methyl-1,3-thiazol-2-yl)methyl]quinazolin-4-amine; 6-(1,3-benzodioxol-5-yl)-N-methyl-N-[(5-methyl-1,3,4-oxadiazol-2-yl)methyl]quinazolin-4-amine; 6-(1,3-benzodioxol-5-yl)-N-[(2-methylfuran-3-yl)methyl]quinazolin-4-amine; 6-(1,3-benzodioxol-5-yl)-N-[(3-methylthiophen-2-yl)methyl]quinazolin-4-amine; 6-(1,3-benzodioxol-5-yl)-N-[(4-methyl-1,3-thiazol-2-yl)methyl]quinazolin-4-amine; 6-(1,3-benzodioxol-5-yl)-N-[(5-methylfuran-2-yl)methyl]quinazolin-4-amine; 6-(1,3-benzodioxol-5-yl)-N-[(5-methylthiophen-2-yl)methyl]quinazolin-4-amine; 6-(1,3-benzodioxol-5-yl)-N-[2-(1H-imidazol-4-yl)ethyl]quinazolin-4-amine; 6-(1,3-benzodioxol-5-yl)-N-[2-(furan-2-yl)ethyl]quinazolin-4-amine; 6-(1-methyl-1H-indol-5-yl)-N-(thiophen-2-ylmethyl)quinazolin-4-amine; 6-(2,3-dihydro-1,4-benzodioxin-6-yl)-N-(thiophen-2-ylmethyl)quinazolin-4-amine; 6-(2-chlorophenyl)-N-(thiophen-2-ylmethyl)quinazolin-4-amine; 6-(2-methylfuran-3-yl)-N-[(5-methylfuran-2-yl)methyl]quinazolin-4-amine; 6-(3-methoxyphenyl)-N-(thiophen-2-ylmethyl)quinazolin-4-amine; 6-(4-fluoro-1,3-benzodioxol-5-yl)-N-(thiophen-2-ylmethyl)quinazolin-4-amine; 6-(4-methoxyphenyl)-N-(thiophen-2-ylmethyl)quinazolin-4-amine; 6-(furan-2-yl)-N-(thiophen-2-ylmethyl)quinazolin-4-amine; 6-(furan-3-yl)-N-(thiophen-2-ylmethyl)quinazolin-4-amine; 6-(furan-3-yl)-N-methyl-N-[(3-methylthiophen-2-yl)methyl]quinazolin-4-amine; 6-(furan-3-yl)-N-[(2-methyl-1,3-thiazol-4-yl)methyl]quinazolin-4-amine; ethyl 5-(4-[[(2-methyl-1,3-thiazol-4-yl)methyl]amino]quinazolin-6-yl)furan-2-carboxylate; ethyl 5-(4-[[(3-methylthiophen-2-yl)methyl]amino]quinazolin-6-yl)furan-2-carboxylate; ethyl 5-(4-[[(5-methylfuran-2-yl)methyl]amino]quinazolin-6-yl)furan-2-carboxylate; ethyl 5-(4-[[2-(1H-imidazol-4-yl)ethyl]amino]quinazolin-6-yl)furan-2-carboxylate; ethyl 5-[4-[(1H-imidazol-2-ylmethyl)amino]quinazolin-6-yl]furan-2-carboxylate; ethyl 5-[4-[ethyl(thiophen-2-ylmethyl)amino]quinazolin-6-yl]furan-2-carboxylate; synthesis and evaluation of a series of 6-arylquinazolin-4-amine inhibitors as potential enzyme inhibitors, hologram quantitative structure-activity relationship (QSAR) studies, molecular modeling, overview; N-(2,2-dimethylpropyl)-6-[5-[(ethylamino)methyl]furan-2-yl]quinazolin-4-amine; [5-(4-[methyl[(3-methylthiophen-2-yl)methyl]amino]quinazolin-6-yl)furan-2-yl]methanol
IC50: pIC50 values of 6-arylquinazolin-4-amine inhibitors, overview
Function: malfunction (increased expression of this enzyme leads to hyper-phosphorylation of Tau protein and amyloid precursor protein, which results in high levels of beta-amyloid peptide (leading to beta-amyloidosis) and aggregation of Tau protein, and subsequent formation of neurofibrillary tangles)
Source tissue: brain; cerebellum; hippocampus; DYRK1A protein expression is widespread throughout the human body, but is particularly abundant in the cerebellum, olfactory bulb, and hippocampus. The enzyme is up-regulated in the early stages of embryonic development, followed by gradual decrease in the later levels; olfactory bulb
Application: drug development (the enzyme is a target in drug development for treatment of Alzheimer's disease)
Names used: dual specificity tyrosine-phosphorylation-regulated kinase-1A; DYRK1A